Noguchi2013 - Insulin dependent glucose metabolism (BioModels BIOMD0000000482)

Organism: Rattus
Publication: PMID 23670537
Annotated as: GO:0061178, DOID:9351

Created by The MathWorks, Inc. SimBiology tool, Version 4.0

Compartments: default (size 1) GO:0005623; Vex (size 0.004) GO:0005576; Vin (size 2.64e-05) GO:0005622

Species
- GP: in default; initial 0.4726; UniProt P09811 Pygl
- pGP: in default; initial 0.1723; UniProt P09811 Pygl; KEGG C00562
- mRNA: in default; initial 2.905; CHEBI:33699
- PEPCK: in default; initial 0.7686; UniProt P07379 Pck1
- IRS: in default; initial 888.77; UniProt P35570 Irs1
- p1IRS: in default; initial 0; UniProt P35570 Irs1; KEGG C00562
- p2IRS: in default; initial 0; UniProt P35570 Irs1; KEGG C00562
- p1p2IRS: in default; initial 0; UniProt P35570 Irs1; KEGG C00562
- Akt: in default; initial 1.1182; UniProt P47197 Akt2
- pAkt: in default; initial 0; UniProt P47197 Akt2; KEGG C00562
- mTOR: in default; initial 880.25; UniProt P42346 Mtor
- pmTOR: in default; initial 0; UniProt P42346 Mtor; KEGG C00562
- Foxo: in default; initial 1.069e-05; UniProt D3ZV21
- pFoxo: in default; initial 0; UniProt D3ZV21; KEGG C00562
- PYRout: in Vex; initial 137.5; CHEBI:15361
- GLCex: in Vex; initial 114.9; CHEBI:17234
- F16P: in Vin; initial 9.571; CHEBI:40595
- PYRin: in Vin; initial 0.9872; CHEBI:15361; GO:0005622
- LAC: in Vin; initial 1001; CHEBI:24996
- OAA: in Vin; initial 0.0022; CHEBI:16452
- GLY: in Vin; initial 4.8248; CHEBI:28087
- G1P: in Vin; initial 5.303; CHEBI:29042
- G6P: in Vin; initial 0.5188

Reactions
1. v1: GLCex <=> G6P
   modifiers: GLCex, G6P
   rate = (V1 * GLCex / K1 - V1 * G6P / K1) / (1 + GLCex / K1 + G6P / K1)
2. v2: pAkt + G6P <=> pAkt + F16P
   modifiers: pAkt, G6P, F16P
   rate = ((1 + s1 * pAkt) * V2_G6P * G6P / K2_G6P - V2_F16P * F16P / K2_F16P) / (1 + G6P / K2_G6P + F16P / K2_F16P)
3. v3: F16P => PYRin
   modifier: F16P
   rate = V3 * F16P / (K3 + F16P)
4. v4: PYRin <=> LAC
   modifiers: PYRin, LAC
   rate = (V4_PYR * PYRin / K4_PYR - V4_LAC * LAC / K4_LAC) / (1 + PYRin / K4_PYR + LAC / K4_LAC)
5. v5: PYRout <=> PYRin
   modifiers: PYRout, PYRin
   rate = (V5 * PYRout / K5 - V5 * PYRin / K5) / (1 + PYRout / K5 + PYRin / K5)
6. v6: PYRin => OAA
   modifier: PYRin
   rate = V6 * PYRin / (K6 + PYRin)
7. v7: PEPCK + OAA => PEPCK + F16P
   modifiers: PEPCK, OAA
   rate = (1 + s3 * PEPCK) * V7 * OAA / (K7 + OAA)
8. v8: pAkt + G6P <=> pAkt + G1P
   modifiers: pAkt, G6P, G1P
   rate = ((1 + s4 * pAkt) * V8_G6P * G6P / K8_G6P - V8_G1P * G1P / K8_G1P) / (1 + G6P / K8_G6P + G1P / K8_G1P)
9. v9: pGP + G1P <=> pGP + GLY
   modifiers: G1P, pGP, GLY
   rate = (V9_G1P * G1P / K9_G1P - (1 + s2 * pGP) * V9_GLY * GLY / K9_GLY) / (1 + G1P / K9_G1P + GLY / K9_GLY)
10. metabolicENZ1: pGP + G6P => GP + G6P
   modifiers: pGP, G6P
   rate = pGP * G6P * k4
11. reaction1: (nothing) => IRS
   modifier: IRS
   rate = (proIRS - IRS) * param1
12. reaction2: IRS <=> p1IRS
   modifiers: IRS, p1IRS
   rate = IRS * insulin * param2 - p1IRS * param3
13. reaction3: p1IRS => (nothing)
   modifier: p1IRS
   rate = p1IRS * param4
14. reaction4: p1IRS + pmTOR => p1p2IRS + pmTOR
   modifiers: p1IRS, pmTOR
   rate = p1IRS * pmTOR * param5
15. reaction5: p1p2IRS => p1IRS
   modifier: p1p2IRS
   rate = p1p2IRS * param6
16. reaction6: IRS + pmTOR => p2IRS + pmTOR
   modifiers: IRS, pmTOR
   rate = IRS * pmTOR * param7
17. reaction7: p2IRS => IRS
   modifier: p2IRS
   rate = p2IRS * param8
18. reaction8: p2IRS => (nothing)
   modifier: p2IRS
   rate = p2IRS * param9
19. reaction9: p2IRS <=> p1p2IRS
   modifiers: p2IRS, p1p2IRS
   rate = p2IRS * insulin * param10 - p1p2IRS * param11
20. reaction10: p1p2IRS => (nothing)
   modifier: p1p2IRS
   rate = p1p2IRS * param12
21. reaction11: Akt + p1IRS => pAkt + p1IRS
   modifiers: p1IRS, Akt
   rate = p1IRS * Akt * param13
22. reaction12: pAkt => Akt
   modifier: pAkt
   rate = pAkt * param14
23. reaction13: mTOR + pAkt => pmTOR + pAkt
   modifiers: mTOR, pAkt
   rate = mTOR * pAkt * param15
24. reaction14: pmTOR => mTOR
   modifier: pmTOR
   rate = pmTOR * param16
25. reaction15: Foxo + pAkt => pFoxo + pAkt
   modifiers: pAkt, Foxo
   rate = pAkt * Foxo * k1_PEPCK
26. reactionPEP1: Foxo => mRNA + Foxo
   modifiers: Foxo, mRNA
   rate = Foxo * k3_PEPCK - mRNA * k4_PEPCK
27. reactionPEP2: mRNA => PEPCK + mRNA
   modifiers: mRNA, PEPCK
   rate = k5_PEPCK * mRNA - k6_PEPCK * PEPCK
28. reaction16: pFoxo => Foxo
   modifier: pFoxo
   rate = pFoxo * k2_PEPCK
29. metabolicENZ2: GP => pGP
   modifier: GP
   rate = GP * k3

Parameters
V1 = 8.97; K1 = 0.0451; V2_G6P = 7.71; K2_G6P = 925; V2_F16P = 0.0839; K2_F16P = 0.597; V3 = 0.00229; K3 = 2.92; V6 = 0.00247; K6 = 0.996; V7 = 2.84e-05; K7 = 8.43
V4_PYR = 23.6; K4_PYR = 56.4; V4_LAC = 1.2e-06; K4_LAC = 0.0154; V8_G6P = 2.02e-05; K8_G6P = 0.791; V8_G1P = 0.04; K8_G1P = 69.8; V5 = 0.00112; K5 = 0.228; V9_G1P = 0.488; K9_G1P = 2.69
V9_GLY = 1.02e-06; K9_GLY = 0.000623; k3 = 112.76; k4 = 1.9448; s1 = 1.722; s2 (s4) = 214.7; s3 (s2) = 46.54; s4 (s3) = 1.19; k1_PEPCK = 0.12225; k2_PEPCK = 0.0045985; k3_PEPCK = 486.28; k4_PEPCK = 0.0046101
k5_PEPCK = 0.00010958; k6_PEPCK = 0.0018592; param1 = 5.5702; param2 = 2.3969; param3 = 0.020934; param4 = 1.214e-05; param5 = 0.2751; param6 = 0.0072509; param7 = 758.12; param8 = 0.91758; param9 = 0.041292; param10 = 0.00013032
param11 = 0.000192; param12 = 0.029311; param13 = 4.4307e-05; param14 = 0.35211; param15 = 3.1385e-05; param16 = 0.0095934; proIRS = 888.77; insulin = 100 nanomole/litre